Ortholog: homeobox protein HB9
KEGG ortholog K08025
Symbol: HLXB9, HB9

[Pathways]
- Maturity onset diabetes of the young (map04950)

[Diseases]
- Currarino syndrome (H00463)

[Functional classification]
- KEGG Orthology (KO) > Brite Hierarchies > Protein families: genetic information processing > Transcription factors
- Transcription factors > Eukaryotic type > Helix-turn-helix > Homeo domain ANTP: HOXL

[Genes in model organisms]
- Homo sapiens (human): MNX1
- Mus musculus (house mouse): Mnx1
- Rattus norvegicus (rat): Mnx1
- Danio rerio (zebrafish): mnx1, mnx2a, mnx2b

[References]
- Harrison KA et al. A novel human homeobox gene distantly related to proboscipedia is expressed in lymphoid and pancreatic tissues. J Biol Chem 269:19968-75 (1994) PMID:7914194
